# Cdx2 (caudal type homeobox 2)

Organism: Mus musculus
Source: PhosphoSitePlus regulatory sites

Modified sites with a known effect (1):
- S60 phosphorylation: ANLDSAQsPGPSWPT | domain Caudal_act | process: transcription, inhibited | note: regulates cell differentiation | PMID 11729123; 21737780

Protein type: DNA-binding; Transcription factor
UniProt: P43241
